MNXR183089: reaction in the MetaNetX namespace

Reaction: Ceramide (MNXM1105911) + Dextrin (MNXM737240) = (Glc)1(*)1(Cer)1 (MNXM174040) + H2O (WATER)
Not balanced or not checked.

The same reaction in each source database:
- ModelSEED rxn39625: H2O + (Glc)1(*)1(Cer)1 = Ceramide + Dextrin
